Relations of Homo sapiens ANTKMT in Comparative Toxicogenomics Database, through Pathway Commons

ANTKMT is affected by 2-palmitoylglycerol [PMID 37199045]; acrylamide [PMID 32763439]; cobalt dichloride [PMID 19320972, 19376846]; copper(II) sulfate [PMID 19549813]; cyclosporin A [PMID 25270620, 25562108]; diazinon [PMID 22964155]; dicrotophos [PMID 28302478]; ethyl methanesulfonate [PMID 23649840]; formaldehyde [PMID 23649840]; menadione [PMID 20044591]; methotrexate [PMID 17400583]; methyl methanesulfonate [PMID 23649840]; sodium arsenite [PMID 34032870]; sulforaphane [PMID 31838189]; tris(2-butoxyethyl) phosphate [PMID 29024780]; urethane [PMID 28818685]; valproic acid [PMID 23179753, 25979313, 29154799].